7,8-dihydrolumazine (cpd35434) in ModelSEED biochemistry

formula C6H5N4O2, charge -1, mass 166.139; SMILES O=c1[n-]c(=O)c2c([nH]1)NCC=N2; InChIKey MYJNEEHZESREMO-UHFFFAOYSA-M

MetaCyc CPD-16458

Formed in:
- H2O + 7,8-dihydropterin => NH3 + 7,8-dihydrolumazine (rxn47248)
Consumed in:
- H+ + Pyrimidodiazepine + 7,8-dihydrolumazine <=> H2O + aurodrosopterin (rxn43892)